A KEGG ortholog group

Pathways
  RNA polymerase (map03020)
  Cytosolic DNA-sensing pathway (map04623)

Functional classification
  KEGG Orthology (KO) > Brite Hierarchies > Protein families: genetic information processing > Transcription machinery
  Transcription machinery > Eukaryotic type > RNA polymerase III system > RNA polymerase III > Pol III specific subunits
  RNA polymerases [br01611.html] > RNA polymerases in prokaryotes and eukaryotes

This ortholog is DNA-directed RNA polymerase III subunit RPC5.
KEGG ortholog K14721
Symbol: RPC5, POLR3E

Genes in model organisms
  Homo sapiens (human): 101060521, POLR3E
  Mus musculus (house mouse): Polr3e
  Drosophila melanogaster (fruit fly): Polr3E
  Caenorhabditis elegans (nematode): W06E11.1
  Saccharomyces cerevisiae (budding yeast): RPC37
  Arabidopsis thaliana (thale cress): AT5G49530
  Rattus norvegicus (rat): Polr3e
  Danio rerio (zebrafish): polr3e
  Schizosaccharomyces pombe (fission yeast): rpc37
  Oryza sativa japonica (Japanese rice): 9268125

References
  Hu P et al. Characterization of human RNA polymerase III identifies orthologues for Saccharomyces cerevisiae RNA polymerase III subunits. Mol Cell Biol 22:8044-55 (2002) doi:10.1128/MCB.22.22.8044-8055.2002
  Landrieux E et al. A subcomplex of RNA polymerase III subunits involved in transcription termination and reinitiation. EMBO J 25:118-28 (2006) doi:10.1038/sj.emboj.7600915
